Pathway figure: Periodontitis‐compromised dental pulp stem cells secrete extracellular vesicles carrying miRNA‐378a promote local angiogenesis by targeting Sufu to activate the Hedgehog/Gli1 signalling
Paper: Periodontitis‐compromised dental pulp stem cells secrete extracellular vesicles carrying miRNA‐378a promote local angiogenesis by targeting Sufu to activate the Hedgehog/Gli1 signalling. Huan Zhou, et al. Cell Prolif. 2021 May;54(5):e13026. PMC8088471, F7
Automatic matches of the figure's words to Homo sapiens gene names (unchecked): MIR378A, SUFU, GLI1

Caption: P‐EVs carrying miR‐378a promote the angiogenesis of ECs by downregulating Sufu to activate the Hedgehog/Gli1 signalling pathway
